DNA-binding protein
KEGG ortholog K24450
Symbol: hmf, hmt

Functional classification
* KEGG Orthology (KO) > Brite Hierarchies > Protein families: genetic information processing > Chromosome and associated proteins
* Chromosome and associated proteins > Prokaryotic type > Nucleoid associated proteins > HNS (histone-like nucleoid structuring protein)

Cross-references
* COG: COG2036

References
* Tabassum R et al. HMt, a histone-related protein from Methanobacterium thermoautotrophicum delta H. J Bacteriol 174:7890-5 (1992) PMID:1459937
* Sandman K et al. HMf, a DNA-binding protein isolated from the hyperthermophilic archaeon Methanothermus fervidus, is most closely related to histones. Proc Natl Acad Sci U S A 87:5788-91 (1990) PMID:2377617
